Olanzapine pamoate (USAN)
KEGG drug D06623
Also called: Olanzapine pamoate monohydrate; Zyprexa (TN)

[Properties]
- Formula: C23H16O6. C17H20N4S. H2O
- Exact mass: 718.2461
- Mol weight: 718.82

[Efficacy]
- Antipsychotic

[Diseases]
- Schizophrenia

[Targets]
- HTR2
- HTR6
- HRH1
- ADRA1
- DRD2
- DRD3
- DRD4

[Pathways of the targets]
- Neuroactive ligand-receptor interaction (hsa04080)
- Serotonergic synapse (hsa04726)
- Dopaminergic synapse (hsa04728)

[Metabolism]
- Enzyme: CYP1A2; CYP2D6

[Class]
- Cardiovascular agent
- DG01466  Adrenergic receptor antagonist
- DG01465  alpha-Adrenergic receptor antagonist
- DG01457  alpha1-Adrenergic receptor antagonist
- Neuropsychiatric agent
- DG01478  Dopamine antagonist
- DG03200  Antipsychotic agent
- DG03064  Atypical antipsychotic
- Anti-allergic agent
- DG01557  Histamine receptor antagonist
- DG01482  Histamine receptor H1 antagonist
- Metabolizing enzyme substrate
- DG01892  CYP1A2 substrate
- DG01644  CYP2D6 substrate

[Classification]
- Anatomical Therapeutic Chemical (ATC) classification > N NERVOUS SYSTEM > N05 PSYCHOLEPTICS > N05A ANTIPSYCHOTICS > N05AH Diazepines, oxazepines, thiazepines and oxepines > N05AH03 Olanzapine
- USP drug classification > Antipsychotics > 2nd Generation/Atypical > Olanzapine
- USP drug classification > Bipolar Agents > Bipolar Agents, Other > Olanzapine
- Drug groups > Cardiovascular agent > DG01466  Adrenergic receptor antagonist > DG01465  alpha-Adrenergic receptor antagonist > DG01457  alpha1-Adrenergic receptor antagonist > DG00898  Olanzapine
- Drug groups > Neuropsychiatric agent > DG01478  Dopamine antagonist > DG00898  Olanzapine
- Drug groups > Neuropsychiatric agent > DG03200  Antipsychotic agent > DG03064  Atypical antipsychotic > DG00898  Olanzapine
- Drug groups > Anti-allergic agent > DG01557  Histamine receptor antagonist > DG01482  Histamine receptor H1 antagonist > DG00898  Olanzapine
- Drug groups > Metabolizing enzyme substrate > DG01892  CYP1A2 substrate > DG00898  Olanzapine
- Drug groups > Metabolizing enzyme substrate > DG01644  CYP2D6 substrate > DG00898  Olanzapine
- Drug classes > Anti-allergic agent > DG01482  Histamine receptor H1 antagonist
- Target-based classification of drugs > G Protein-coupled receptors > Rhodopsin family > Adrenaline > ADRA1
- Target-based classification of drugs > G Protein-coupled receptors > Rhodopsin family > Dopamine > DRD2
- Target-based classification of drugs > G Protein-coupled receptors > Rhodopsin family > Dopamine > DRD3
- Target-based classification of drugs > G Protein-coupled receptors > Rhodopsin family > Dopamine > DRD4
- Target-based classification of drugs > G Protein-coupled receptors > Rhodopsin family > Histamine > HRH1
- Target-based classification of drugs > G Protein-coupled receptors > Rhodopsin family > Serotonin > HTR2
- Target-based classification of drugs > G Protein-coupled receptors > Rhodopsin family > Serotonin > HTR6
- New drug approvals in Europe [br08329.html] > European public assessment reports (EPAR) authorised medicine
- Drug metabolizing enzymes and transporters [br08309.html] > Drug metabolizing enzymes

[Comment]
- Multi-acting-receptor-targeting-antipsychotics (MARTA)
- ATC code: N05AH03
- Chemical structure group: DG00898
- Product (DG00898): D00454<JP/US> D06623<US>

[Cross-references]
- CAS: 221373-18-8
- PubChem: 47208274
- LigandBox: D06623
